ATL1
Organism: Homo sapiens

Complexes listed under this subunit:
ATL1 homo-oligomer complex: ATL1 x4 [CORUM, PDB; PMID 14506257; PDB:4idp, PDB:6b9g, PDB:6b9f, PDB:7ol3, PDB:6b9d, PDB:6b9e, PDB:4idq, PDB:4ido]